Curated chemical-gene interactions, Comparative Toxicogenomics Database
Organism: Rattus norvegicus

The compound results in increased phosphorylation of protein:
- Akt1, Mapk1, Mapk3, Mapk8 (PMID 31790703)

The compound results in increased expression of mRNA:
- Hmox1, Nfe2l2, Nqo1 (PMID 31790703)

The compound results in increased expression of protein:
- Hmox1 (PMID 31790703)

The compound results in decreased expression of mRNA:
- Keap1 (PMID 31790703)

The compound results in decreased expression of protein:
- Keap1 (PMID 31790703)

Interactions in context:
- 2-(2-amino-3-methoxyphenyl)-4H-1-benzopyran-4-one inhibits the reaction [the compound results in increased expression of HMOX1 protein] (PMID 31790703)
- Acetylcysteine inhibits the reaction [the compound results in increased expression of HMOX1 protein] (PMID 31790703)
- pyrazolanthrone inhibits the reaction [the compound results in increased expression of HMOX1 protein] (PMID 31790703)
- SB 203580 inhibits the reaction [the compound results in increased expression of HMOX1 protein] (PMID 31790703)
- Acetylcysteine inhibits the reaction [the compound results in increased phosphorylation of MAPK1 protein] (PMID 31790703)
- Acetylcysteine inhibits the reaction [the compound results in increased phosphorylation of MAPK3 protein] (PMID 31790703)
- Acetylcysteine inhibits the reaction [the compound results in increased phosphorylation of MAPK8 protein] (PMID 31790703)
- 2-(2-amino-3-methoxyphenyl)-4H-1-benzopyran-4-one inhibits the reaction [the compound affects the localization of NFE2L2 protein] (PMID 31790703)
- Acetylcysteine inhibits the reaction [the compound affects the localization of NFE2L2 protein] (PMID 31790703)
- the compound results in increased expression of and affects the localization of NFE2L2 protein (PMID 31790703)
- pyrazolanthrone inhibits the reaction [the compound affects the localization of NFE2L2 protein] (PMID 31790703)
- SB 203580 inhibits the reaction [the compound affects the localization of NFE2L2 protein] (PMID 31790703)

Effects on cell and tissue processes:
- the compound affects protein import into nucleus, in RAW 264.7 Cells (PMID 31790703)
- [the compound affects protein import into nucleus] which results in increased import of NFE2L2 protein, in RAW 264.7 Cells (PMID 31790703)

Compound: aureusidin (MeSH C416232)
